CDH9 (cadherin 9, type 2 (T1-cadherin))
Signalling relations curated in SPIKE. Organism: Homo sapiens.

Interacts with: CDH10 [PMID 10861224]